Relations of Homo sapiens LINC02474 in Comparative Toxicogenomics Database, through Pathway Commons

LINC02474 is affected by sodium arsenite [PMID 34032870].